Transport Outer Membrane in Escherichia coli 042
Subsystem of iEC042_1314, a genome-scale metabolic model of Escherichia coli 042. It holds 1 reaction and 5 genes.

- H+ [periplasm] + Salmochelin-S4-Fe-III [extracellular space] → H+ [cytosol] + Salmochelin-S4-Fe-III [periplasm]. Salmochelin S4 Fe III transport via ton system extracellular, encoded by (fepA or cirA) and (tonB and exbD and exbB).

Genes: fepA, cirA, tonB, exbD, exbB